PDK3
Type: protein
Organism: Homo sapiens
Identifier: Q15120
Protein name: [Pyruvate dehydrogenase (acetyl-transferring)] kinase isozyme 3, mitochondrial

Targets:
1. PDK3 down-regulates the activity of PDHA1 by phosphorylation at Ser300, Ser293, Ser232. PMID 11486000, PMID 11485553
2. PDK3 down-regulates PDHA2 by phosphorylation at Ser291. PMID 16436377